Relations of Homo sapiens S100PBP in Comparative Toxicogenomics Database, through Pathway Commons
Pathway Commons computed the links between genes from records about chemicals. Many just mean that two genes share a chemical or a treatment in the cited papers.

S100PBP has its expression controlled by NOG [PMID 27188386].
S100PBP is affected by (-)-demecolcine [PMID 23649840]; (-)-epigallocatechin 3-gallate [PMID 22079256]; Arsenic [PMID 25304211]; CGP 52608 [PMID 28238834]; FR900359 [PMID 37730182]; N(alpha)-methyl-L-tryptophan [PMID 31054353]; benzo[a]pyrene [PMID 26238291]; butanal [PMID 26079696]; calcitriol [PMID 16002434]; copper(II) sulfate [PMID 19549813]; dorsomorphin [PMID 27188386]; doxorubicin [PMID 29803840]; hydralazine [PMID 17183730]; phenylmercury acetate [PMID 26272509, 27188386]; potassium chromate [PMID 22079256]; tert-butyl hydroperoxide [PMID 15336504]; valproic acid [PMID 17183730, 23179753, 24383497, 24935251, 25979313, 26272509 and 2 more].
S100PBP is in a complex with RORA.